BioModels MODEL1112100000: Jönsson2005_WUSCHELexpression_ShootApicalMeristem (part 17 of 29)

Publication: PMID 15961462

This is a Systems Biology Markup Language (SBML) file, generated by MathSBML 2.5.13 (4 May 2006) 13-May-2006 20:05:11.205513. SBML is a form of XML, and most XML files will not display properly in an internet browser. To view the contents of an XML file use the "Page Source" or equivalent button on you browser.

2171. Diffusion of Y from Cell 48 to Cell 73: Diffusible Wuschel Inhibitor in Cell 48 [Cell 48] => Diffusible Wuschel Inhibitor in Cell 73 [Cell 73]
   rate = Dy * (Y_48 + (-1) * Y_73)
2172. Diffusion of Y from Cell 48 to Cell 77: Diffusible Wuschel Inhibitor in Cell 48 [Cell 48] => Diffusible Wuschel Inhibitor in Cell 77 [Cell 77]
   rate = Dy * (Y_48 + (-1) * Y_77)
2173. Diffusion of Y from Cell 49 to Cell 57: Diffusible Wuschel Inhibitor in Cell 49 [Cell 49] => Diffusible Wuschel Inhibitor in Cell 57 [Cell 57]
   rate = Dy * (Y_49 + (-1) * Y_57)
2174. Diffusion of Y from Cell 49 to Cell 63: Diffusible Wuschel Inhibitor in Cell 49 [Cell 49] => Diffusible Wuschel Inhibitor in Cell 63 [Cell 63]
   rate = Dy * (Y_49 + (-1) * Y_63)
2175. Diffusion of Y from Cell 49 to Cell 76: Diffusible Wuschel Inhibitor in Cell 49 [Cell 49] => Diffusible Wuschel Inhibitor in Cell 76 [Cell 76]
   rate = Dy * (Y_49 + (-1) * Y_76)
2176. Diffusion of Y from Cell 50 to Cell 61: Diffusible Wuschel Inhibitor in Cell 50 [Cell 50] => Diffusible Wuschel Inhibitor in Cell 61 [Cell 61]
   rate = Dy * (Y_50 + (-1) * Y_61)
2177. Diffusion of Y from Cell 50 to Cell 82: Diffusible Wuschel Inhibitor in Cell 50 [Cell 50] => Diffusible Wuschel Inhibitor in Cell 82 [Cell 82]
   rate = Dy * (Y_50 + (-1) * Y_82)
2178. Diffusion of Y from Cell 51 to Cell 52: Diffusible Wuschel Inhibitor in Cell 51 [Cell 51] => Diffusible Wuschel Inhibitor in Cell 52 [Cell 52]
   rate = Dy * (Y_51 + (-1) * Y_52)
2179. Diffusion of Y from Cell 51 to Cell 56: Diffusible Wuschel Inhibitor in Cell 51 [Cell 51] => Diffusible Wuschel Inhibitor in Cell 56 [Cell 56]
   rate = Dy * (Y_51 + (-1) * Y_56)
2180. Diffusion of Y from Cell 51 to Cell 71: Diffusible Wuschel Inhibitor in Cell 51 [Cell 51] => Diffusible Wuschel Inhibitor in Cell 71 [Cell 71]
   rate = Dy * (Y_51 + (-1) * Y_71)
2181. Diffusion of Y from Cell 51 to Cell 72: Diffusible Wuschel Inhibitor in Cell 51 [Cell 51] => Diffusible Wuschel Inhibitor in Cell 72 [Cell 72]
   rate = Dy * (Y_51 + (-1) * Y_72)
2182. Diffusion of Y from Cell 51 to Cell 84: Diffusible Wuschel Inhibitor in Cell 51 [Cell 51] => Diffusible Wuschel Inhibitor in Cell 84 [Cell 84]
   rate = Dy * (Y_51 + (-1) * Y_84)
2183. Diffusion of Y from Cell 52 to Cell 60: Diffusible Wuschel Inhibitor in Cell 52 [Cell 52] => Diffusible Wuschel Inhibitor in Cell 60 [Cell 60]
   rate = Dy * (Y_52 + (-1) * Y_60)
2184. Diffusion of Y from Cell 52 to Cell 72: Diffusible Wuschel Inhibitor in Cell 52 [Cell 52] => Diffusible Wuschel Inhibitor in Cell 72 [Cell 72]
   rate = Dy * (Y_52 + (-1) * Y_72)
2185. Diffusion of Y from Cell 53 to Cell 54: Diffusible Wuschel Inhibitor in Cell 53 [Cell 53] => Diffusible Wuschel Inhibitor in Cell 54 [Cell 54]
   rate = Dy * (Y_53 + (-1) * Y_54)
2186. Diffusion of Y from Cell 53 to Cell 65: Diffusible Wuschel Inhibitor in Cell 53 [Cell 53] => Diffusible Wuschel Inhibitor in Cell 65 [Cell 65]
   rate = Dy * (Y_53 + (-1) * Y_65)
2187. Diffusion of Y from Cell 53 to Cell 70: Diffusible Wuschel Inhibitor in Cell 53 [Cell 53] => Diffusible Wuschel Inhibitor in Cell 70 [Cell 70]
   rate = Dy * (Y_53 + (-1) * Y_70)
2188. Diffusion of Y from Cell 53 to Cell 74: Diffusible Wuschel Inhibitor in Cell 53 [Cell 53] => Diffusible Wuschel Inhibitor in Cell 74 [Cell 74]
   rate = Dy * (Y_53 + (-1) * Y_74)
2189. Diffusion of Y from Cell 54 to Cell 74: Diffusible Wuschel Inhibitor in Cell 54 [Cell 54] => Diffusible Wuschel Inhibitor in Cell 74 [Cell 74]
   rate = Dy * (Y_54 + (-1) * Y_74)
2190. Diffusion of Y from Cell 54 to Cell 75: Diffusible Wuschel Inhibitor in Cell 54 [Cell 54] => Diffusible Wuschel Inhibitor in Cell 75 [Cell 75]
   rate = Dy * (Y_54 + (-1) * Y_75)
2191. Diffusion of Y from Cell 55 to Cell 66: Diffusible Wuschel Inhibitor in Cell 55 [Cell 55] => Diffusible Wuschel Inhibitor in Cell 66 [Cell 66]
   rate = Dy * (Y_55 + (-1) * Y_66)
2192. Diffusion of Y from Cell 55 to Cell 69: Diffusible Wuschel Inhibitor in Cell 55 [Cell 55] => Diffusible Wuschel Inhibitor in Cell 69 [Cell 69]
   rate = Dy * (Y_55 + (-1) * Y_69)
2193. Diffusion of Y from Cell 55 to Cell 86: Diffusible Wuschel Inhibitor in Cell 55 [Cell 55] => Diffusible Wuschel Inhibitor in Cell 86 [Cell 86]
   rate = Dy * (Y_55 + (-1) * Y_86)
2194. Diffusion of Y from Cell 56 to Cell 62: Diffusible Wuschel Inhibitor in Cell 56 [Cell 56] => Diffusible Wuschel Inhibitor in Cell 62 [Cell 62]
   rate = Dy * (Y_56 + (-1) * Y_62)
2195. Diffusion of Y from Cell 56 to Cell 67: Diffusible Wuschel Inhibitor in Cell 56 [Cell 56] => Diffusible Wuschel Inhibitor in Cell 67 [Cell 67]
   rate = Dy * (Y_56 + (-1) * Y_67)
2196. Diffusion of Y from Cell 56 to Cell 71: Diffusible Wuschel Inhibitor in Cell 56 [Cell 56] => Diffusible Wuschel Inhibitor in Cell 71 [Cell 71]
   rate = Dy * (Y_56 + (-1) * Y_71)
2197. Diffusion of Y from Cell 57 to Cell 60: Diffusible Wuschel Inhibitor in Cell 57 [Cell 57] => Diffusible Wuschel Inhibitor in Cell 60 [Cell 60]
   rate = Dy * (Y_57 + (-1) * Y_60)
2198. Diffusion of Y from Cell 57 to Cell 76: Diffusible Wuschel Inhibitor in Cell 57 [Cell 57] => Diffusible Wuschel Inhibitor in Cell 76 [Cell 76]
   rate = Dy * (Y_57 + (-1) * Y_76)
2199. Diffusion of Y from Cell 57 to Cell 81: Diffusible Wuschel Inhibitor in Cell 57 [Cell 57] => Diffusible Wuschel Inhibitor in Cell 81 [Cell 81]
   rate = Dy * (Y_57 + (-1) * Y_81)
2200. Diffusion of Y from Cell 57 to Cell 85: Diffusible Wuschel Inhibitor in Cell 57 [Cell 57] => Diffusible Wuschel Inhibitor in Cell 85 [Cell 85]
   rate = Dy * (Y_57 + (-1) * Y_85)
2201. Diffusion of Y from Cell 58 to Cell 77: Diffusible Wuschel Inhibitor in Cell 58 [Cell 58] => Diffusible Wuschel Inhibitor in Cell 77 [Cell 77]
   rate = Dy * (Y_58 + (-1) * Y_77)
2202. Diffusion of Y from Cell 58 to Cell 78: Diffusible Wuschel Inhibitor in Cell 58 [Cell 58] => Diffusible Wuschel Inhibitor in Cell 78 [Cell 78]
   rate = Dy * (Y_58 + (-1) * Y_78)
2203. Diffusion of Y from Cell 59 to Cell 64: Diffusible Wuschel Inhibitor in Cell 59 [Cell 59] => Diffusible Wuschel Inhibitor in Cell 64 [Cell 64]
   rate = Dy * (Y_59 + (-1) * Y_64)
2204. Diffusion of Y from Cell 59 to Cell 65: Diffusible Wuschel Inhibitor in Cell 59 [Cell 59] => Diffusible Wuschel Inhibitor in Cell 65 [Cell 65]
   rate = Dy * (Y_59 + (-1) * Y_65)
2205. Diffusion of Y from Cell 59 to Cell 83: Diffusible Wuschel Inhibitor in Cell 59 [Cell 59] => Diffusible Wuschel Inhibitor in Cell 83 [Cell 83]
   rate = Dy * (Y_59 + (-1) * Y_83)
2206. Diffusion of Y from Cell 59 to Cell 87: Diffusible Wuschel Inhibitor in Cell 59 [Cell 59] => Diffusible Wuschel Inhibitor in Cell 87 [Cell 87]
   rate = Dy * (Y_59 + (-1) * Y_87)
2207. Diffusion of Y from Cell 60 to Cell 72: Diffusible Wuschel Inhibitor in Cell 60 [Cell 60] => Diffusible Wuschel Inhibitor in Cell 72 [Cell 72]
   rate = Dy * (Y_60 + (-1) * Y_72)
2208. Diffusion of Y from Cell 60 to Cell 80: Diffusible Wuschel Inhibitor in Cell 60 [Cell 60] => Diffusible Wuschel Inhibitor in Cell 80 [Cell 80]
   rate = Dy * (Y_60 + (-1) * Y_80)
2209. Diffusion of Y from Cell 60 to Cell 85: Diffusible Wuschel Inhibitor in Cell 60 [Cell 60] => Diffusible Wuschel Inhibitor in Cell 85 [Cell 85]
   rate = Dy * (Y_60 + (-1) * Y_85)
2210. Diffusion of Y from Cell 61 to Cell 64: Diffusible Wuschel Inhibitor in Cell 61 [Cell 61] => Diffusible Wuschel Inhibitor in Cell 64 [Cell 64]
   rate = Dy * (Y_61 + (-1) * Y_64)
2211. Diffusion of Y from Cell 61 to Cell 82: Diffusible Wuschel Inhibitor in Cell 61 [Cell 61] => Diffusible Wuschel Inhibitor in Cell 82 [Cell 82]
   rate = Dy * (Y_61 + (-1) * Y_82)
2212. Diffusion of Y from Cell 61 to Cell 89: Diffusible Wuschel Inhibitor in Cell 61 [Cell 61] => Diffusible Wuschel Inhibitor in Cell 89 [Cell 89]
   rate = Dy * (Y_61 + (-1) * Y_89)
2213. Diffusion of Y from Cell 61 to Cell 96: Diffusible Wuschel Inhibitor in Cell 61 [Cell 61] => Diffusible Wuschel Inhibitor in Cell 96 [Cell 96]
   rate = Dy * (Y_61 + (-1) * Y_96)
2214. Diffusion of Y from Cell 62 to Cell 67: Diffusible Wuschel Inhibitor in Cell 62 [Cell 62] => Diffusible Wuschel Inhibitor in Cell 67 [Cell 67]
   rate = Dy * (Y_62 + (-1) * Y_67)
2215. Diffusion of Y from Cell 62 to Cell 71: Diffusible Wuschel Inhibitor in Cell 62 [Cell 62] => Diffusible Wuschel Inhibitor in Cell 71 [Cell 71]
   rate = Dy * (Y_62 + (-1) * Y_71)
2216. Diffusion of Y from Cell 62 to Cell 79: Diffusible Wuschel Inhibitor in Cell 62 [Cell 62] => Diffusible Wuschel Inhibitor in Cell 79 [Cell 79]
   rate = Dy * (Y_62 + (-1) * Y_79)
2217. Diffusion of Y from Cell 63 to Cell 73: Diffusible Wuschel Inhibitor in Cell 63 [Cell 63] => Diffusible Wuschel Inhibitor in Cell 73 [Cell 73]
   rate = Dy * (Y_63 + (-1) * Y_73)
2218. Diffusion of Y from Cell 63 to Cell 76: Diffusible Wuschel Inhibitor in Cell 63 [Cell 63] => Diffusible Wuschel Inhibitor in Cell 76 [Cell 76]
   rate = Dy * (Y_63 + (-1) * Y_76)
2219. Diffusion of Y from Cell 64 to Cell 83: Diffusible Wuschel Inhibitor in Cell 64 [Cell 64] => Diffusible Wuschel Inhibitor in Cell 83 [Cell 83]
   rate = Dy * (Y_64 + (-1) * Y_83)
2220. Diffusion of Y from Cell 64 to Cell 96: Diffusible Wuschel Inhibitor in Cell 64 [Cell 64] => Diffusible Wuschel Inhibitor in Cell 96 [Cell 96]
   rate = Dy * (Y_64 + (-1) * Y_96)
2221. Diffusion of Y from Cell 65 to Cell 70: Diffusible Wuschel Inhibitor in Cell 65 [Cell 65] => Diffusible Wuschel Inhibitor in Cell 70 [Cell 70]
   rate = Dy * (Y_65 + (-1) * Y_70)
2222. Diffusion of Y from Cell 65 to Cell 87: Diffusible Wuschel Inhibitor in Cell 65 [Cell 65] => Diffusible Wuschel Inhibitor in Cell 87 [Cell 87]
   rate = Dy * (Y_65 + (-1) * Y_87)
2223. Diffusion of Y from Cell 65 to Cell 97: Diffusible Wuschel Inhibitor in Cell 65 [Cell 65] => Diffusible Wuschel Inhibitor in Cell 97 [Cell 97]
   rate = Dy * (Y_65 + (-1) * Y_97)
2224. Diffusion of Y from Cell 65 to Cell 100: Diffusible Wuschel Inhibitor in Cell 65 [Cell 65] => Diffusible Wuschel Inhibitor in Cell 100 [Cell 100]
   rate = Dy * (Y_65 + (-1) * Y_100)
2225. Diffusion of Y from Cell 66 to Cell 67: Diffusible Wuschel Inhibitor in Cell 66 [Cell 66] => Diffusible Wuschel Inhibitor in Cell 67 [Cell 67]
   rate = Dy * (Y_66 + (-1) * Y_67)
2226. Diffusion of Y from Cell 66 to Cell 79: Diffusible Wuschel Inhibitor in Cell 66 [Cell 66] => Diffusible Wuschel Inhibitor in Cell 79 [Cell 79]
   rate = Dy * (Y_66 + (-1) * Y_79)
2227. Diffusion of Y from Cell 66 to Cell 86: Diffusible Wuschel Inhibitor in Cell 66 [Cell 66] => Diffusible Wuschel Inhibitor in Cell 86 [Cell 86]
   rate = Dy * (Y_66 + (-1) * Y_86)
2228. Diffusion of Y from Cell 66 to Cell 91: Diffusible Wuschel Inhibitor in Cell 66 [Cell 66] => Diffusible Wuschel Inhibitor in Cell 91 [Cell 91]
   rate = Dy * (Y_66 + (-1) * Y_91)
2229. Diffusion of Y from Cell 67 to Cell 79: Diffusible Wuschel Inhibitor in Cell 67 [Cell 67] => Diffusible Wuschel Inhibitor in Cell 79 [Cell 79]
   rate = Dy * (Y_67 + (-1) * Y_79)
2230. Diffusion of Y from Cell 68 to Cell 69: Diffusible Wuschel Inhibitor in Cell 68 [Cell 68] => Diffusible Wuschel Inhibitor in Cell 69 [Cell 69]
   rate = Dy * (Y_68 + (-1) * Y_69)
2231. Diffusion of Y from Cell 68 to Cell 75: Diffusible Wuschel Inhibitor in Cell 68 [Cell 68] => Diffusible Wuschel Inhibitor in Cell 75 [Cell 75]
   rate = Dy * (Y_68 + (-1) * Y_75)
2232. Diffusion of Y from Cell 68 to Cell 94: Diffusible Wuschel Inhibitor in Cell 68 [Cell 68] => Diffusible Wuschel Inhibitor in Cell 94 [Cell 94]
   rate = Dy * (Y_68 + (-1) * Y_94)
2233. Diffusion of Y from Cell 69 to Cell 86: Diffusible Wuschel Inhibitor in Cell 69 [Cell 69] => Diffusible Wuschel Inhibitor in Cell 86 [Cell 86]
   rate = Dy * (Y_69 + (-1) * Y_86)
2234. Diffusion of Y from Cell 69 to Cell 94: Diffusible Wuschel Inhibitor in Cell 69 [Cell 69] => Diffusible Wuschel Inhibitor in Cell 94 [Cell 94]
   rate = Dy * (Y_69 + (-1) * Y_94)
2235. Diffusion of Y from Cell 69 to Cell 98: Diffusible Wuschel Inhibitor in Cell 69 [Cell 69] => Diffusible Wuschel Inhibitor in Cell 98 [Cell 98]
   rate = Dy * (Y_69 + (-1) * Y_98)
2236. Diffusion of Y from Cell 70 to Cell 74: Diffusible Wuschel Inhibitor in Cell 70 [Cell 70] => Diffusible Wuschel Inhibitor in Cell 74 [Cell 74]
   rate = Dy * (Y_70 + (-1) * Y_74)
2237. Diffusion of Y from Cell 70 to Cell 93: Diffusible Wuschel Inhibitor in Cell 70 [Cell 70] => Diffusible Wuschel Inhibitor in Cell 93 [Cell 93]
   rate = Dy * (Y_70 + (-1) * Y_93)
2238. Diffusion of Y from Cell 70 to Cell 97: Diffusible Wuschel Inhibitor in Cell 70 [Cell 70] => Diffusible Wuschel Inhibitor in Cell 97 [Cell 97]
   rate = Dy * (Y_70 + (-1) * Y_97)
2239. Diffusion of Y from Cell 71 to Cell 79: Diffusible Wuschel Inhibitor in Cell 71 [Cell 71] => Diffusible Wuschel Inhibitor in Cell 79 [Cell 79]
   rate = Dy * (Y_71 + (-1) * Y_79)
2240. Diffusion of Y from Cell 71 to Cell 84: Diffusible Wuschel Inhibitor in Cell 71 [Cell 71] => Diffusible Wuschel Inhibitor in Cell 84 [Cell 84]
   rate = Dy * (Y_71 + (-1) * Y_84)
2241. Diffusion of Y from Cell 72 to Cell 80: Diffusible Wuschel Inhibitor in Cell 72 [Cell 72] => Diffusible Wuschel Inhibitor in Cell 80 [Cell 80]
   rate = Dy * (Y_72 + (-1) * Y_80)
2242. Diffusion of Y from Cell 72 to Cell 84: Diffusible Wuschel Inhibitor in Cell 72 [Cell 72] => Diffusible Wuschel Inhibitor in Cell 84 [Cell 84]
   rate = Dy * (Y_72 + (-1) * Y_84)
2243. Diffusion of Y from Cell 72 to Cell 102: Diffusible Wuschel Inhibitor in Cell 72 [Cell 72] => Diffusible Wuschel Inhibitor in Cell 102 [Cell 102]
   rate = Dy * (Y_72 + (-1) * Y_102)
2244. Diffusion of Y from Cell 73 to Cell 76: Diffusible Wuschel Inhibitor in Cell 73 [Cell 73] => Diffusible Wuschel Inhibitor in Cell 76 [Cell 76]
   rate = Dy * (Y_73 + (-1) * Y_76)
2245. Diffusion of Y from Cell 73 to Cell 77: Diffusible Wuschel Inhibitor in Cell 73 [Cell 73] => Diffusible Wuschel Inhibitor in Cell 77 [Cell 77]
   rate = Dy * (Y_73 + (-1) * Y_77)
2246. Diffusion of Y from Cell 73 to Cell 92: Diffusible Wuschel Inhibitor in Cell 73 [Cell 73] => Diffusible Wuschel Inhibitor in Cell 92 [Cell 92]
   rate = Dy * (Y_73 + (-1) * Y_92)
2247. Diffusion of Y from Cell 74 to Cell 75: Diffusible Wuschel Inhibitor in Cell 74 [Cell 74] => Diffusible Wuschel Inhibitor in Cell 75 [Cell 75]
   rate = Dy * (Y_74 + (-1) * Y_75)
2248. Diffusion of Y from Cell 74 to Cell 90: Diffusible Wuschel Inhibitor in Cell 74 [Cell 74] => Diffusible Wuschel Inhibitor in Cell 90 [Cell 90]
   rate = Dy * (Y_74 + (-1) * Y_90)
2249. Diffusion of Y from Cell 74 to Cell 93: Diffusible Wuschel Inhibitor in Cell 74 [Cell 74] => Diffusible Wuschel Inhibitor in Cell 93 [Cell 93]
   rate = Dy * (Y_74 + (-1) * Y_93)
2250. Diffusion of Y from Cell 75 to Cell 90: Diffusible Wuschel Inhibitor in Cell 75 [Cell 75] => Diffusible Wuschel Inhibitor in Cell 90 [Cell 90]
   rate = Dy * (Y_75 + (-1) * Y_90)
2251. Diffusion of Y from Cell 75 to Cell 94: Diffusible Wuschel Inhibitor in Cell 75 [Cell 75] => Diffusible Wuschel Inhibitor in Cell 94 [Cell 94]
   rate = Dy * (Y_75 + (-1) * Y_94)
2252. Diffusion of Y from Cell 76 to Cell 81: Diffusible Wuschel Inhibitor in Cell 76 [Cell 76] => Diffusible Wuschel Inhibitor in Cell 81 [Cell 81]
   rate = Dy * (Y_76 + (-1) * Y_81)
2253. Diffusion of Y from Cell 76 to Cell 92: Diffusible Wuschel Inhibitor in Cell 76 [Cell 76] => Diffusible Wuschel Inhibitor in Cell 92 [Cell 92]
   rate = Dy * (Y_76 + (-1) * Y_92)
2254. Diffusion of Y from Cell 76 to Cell 95: Diffusible Wuschel Inhibitor in Cell 76 [Cell 76] => Diffusible Wuschel Inhibitor in Cell 95 [Cell 95]
   rate = Dy * (Y_76 + (-1) * Y_95)
2255. Diffusion of Y from Cell 77 to Cell 78: Diffusible Wuschel Inhibitor in Cell 77 [Cell 77] => Diffusible Wuschel Inhibitor in Cell 78 [Cell 78]
   rate = Dy * (Y_77 + (-1) * Y_78)
2256. Diffusion of Y from Cell 77 to Cell 92: Diffusible Wuschel Inhibitor in Cell 77 [Cell 77] => Diffusible Wuschel Inhibitor in Cell 92 [Cell 92]
   rate = Dy * (Y_77 + (-1) * Y_92)
2257. Diffusion of Y from Cell 77 to Cell 103: Diffusible Wuschel Inhibitor in Cell 77 [Cell 77] => Diffusible Wuschel Inhibitor in Cell 103 [Cell 103]
   rate = Dy * (Y_77 + (-1) * Y_103)
2258. Diffusion of Y from Cell 77 to Cell 107: Diffusible Wuschel Inhibitor in Cell 77 [Cell 77] => Diffusible Wuschel Inhibitor in Cell 107 [Cell 107]
   rate = Dy * (Y_77 + (-1) * Y_107)
2259. Diffusion of Y from Cell 78 to Cell 107: Diffusible Wuschel Inhibitor in Cell 78 [Cell 78] => Diffusible Wuschel Inhibitor in Cell 107 [Cell 107]
   rate = Dy * (Y_78 + (-1) * Y_107)
2260. Diffusion of Y from Cell 79 to Cell 84: Diffusible Wuschel Inhibitor in Cell 79 [Cell 79] => Diffusible Wuschel Inhibitor in Cell 84 [Cell 84]
   rate = Dy * (Y_79 + (-1) * Y_84)
2261. Diffusion of Y from Cell 79 to Cell 91: Diffusible Wuschel Inhibitor in Cell 79 [Cell 79] => Diffusible Wuschel Inhibitor in Cell 91 [Cell 91]
   rate = Dy * (Y_79 + (-1) * Y_91)
2262. Diffusion of Y from Cell 79 to Cell 99: Diffusible Wuschel Inhibitor in Cell 79 [Cell 79] => Diffusible Wuschel Inhibitor in Cell 99 [Cell 99]
   rate = Dy * (Y_79 + (-1) * Y_99)
2263. Diffusion of Y from Cell 79 to Cell 101: Diffusible Wuschel Inhibitor in Cell 79 [Cell 79] => Diffusible Wuschel Inhibitor in Cell 101 [Cell 101]
   rate = Dy * (Y_79 + (-1) * Y_101)
2264. Diffusion of Y from Cell 80 to Cell 85: Diffusible Wuschel Inhibitor in Cell 80 [Cell 80] => Diffusible Wuschel Inhibitor in Cell 85 [Cell 85]
   rate = Dy * (Y_80 + (-1) * Y_85)
2265. Diffusion of Y from Cell 80 to Cell 88: Diffusible Wuschel Inhibitor in Cell 80 [Cell 80] => Diffusible Wuschel Inhibitor in Cell 88 [Cell 88]
   rate = Dy * (Y_80 + (-1) * Y_88)
2266. Diffusion of Y from Cell 80 to Cell 102: Diffusible Wuschel Inhibitor in Cell 80 [Cell 80] => Diffusible Wuschel Inhibitor in Cell 102 [Cell 102]
   rate = Dy * (Y_80 + (-1) * Y_102)
2267. Diffusion of Y from Cell 80 to Cell 110: Diffusible Wuschel Inhibitor in Cell 80 [Cell 80] => Diffusible Wuschel Inhibitor in Cell 110 [Cell 110]
   rate = Dy * (Y_80 + (-1) * Y_110)
2268. Diffusion of Y from Cell 81 to Cell 85: Diffusible Wuschel Inhibitor in Cell 81 [Cell 81] => Diffusible Wuschel Inhibitor in Cell 85 [Cell 85]
   rate = Dy * (Y_81 + (-1) * Y_85)
2269. Diffusion of Y from Cell 81 to Cell 95: Diffusible Wuschel Inhibitor in Cell 81 [Cell 81] => Diffusible Wuschel Inhibitor in Cell 95 [Cell 95]
   rate = Dy * (Y_81 + (-1) * Y_95)
2270. Diffusion of Y from Cell 82 to Cell 89: Diffusible Wuschel Inhibitor in Cell 82 [Cell 82] => Diffusible Wuschel Inhibitor in Cell 89 [Cell 89]
   rate = Dy * (Y_82 + (-1) * Y_89)
2271. Diffusion of Y from Cell 82 to Cell 113: Diffusible Wuschel Inhibitor in Cell 82 [Cell 82] => Diffusible Wuschel Inhibitor in Cell 113 [Cell 113]
   rate = Dy * (Y_82 + (-1) * Y_113)
2272. Diffusion of Y from Cell 83 to Cell 87: Diffusible Wuschel Inhibitor in Cell 83 [Cell 83] => Diffusible Wuschel Inhibitor in Cell 87 [Cell 87]
   rate = Dy * (Y_83 + (-1) * Y_87)
2273. Diffusion of Y from Cell 83 to Cell 96: Diffusible Wuschel Inhibitor in Cell 83 [Cell 83] => Diffusible Wuschel Inhibitor in Cell 96 [Cell 96]
   rate = Dy * (Y_83 + (-1) * Y_96)
2274. Diffusion of Y from Cell 83 to Cell 100: Diffusible Wuschel Inhibitor in Cell 83 [Cell 83] => Diffusible Wuschel Inhibitor in Cell 100 [Cell 100]
   rate = Dy * (Y_83 + (-1) * Y_100)
2275. Diffusion of Y from Cell 83 to Cell 123: Diffusible Wuschel Inhibitor in Cell 83 [Cell 83] => Diffusible Wuschel Inhibitor in Cell 123 [Cell 123]
   rate = Dy * (Y_83 + (-1) * Y_123)
2276. Diffusion of Y from Cell 84 to Cell 101: Diffusible Wuschel Inhibitor in Cell 84 [Cell 84] => Diffusible Wuschel Inhibitor in Cell 101 [Cell 101]
   rate = Dy * (Y_84 + (-1) * Y_101)
2277. Diffusion of Y from Cell 84 to Cell 102: Diffusible Wuschel Inhibitor in Cell 84 [Cell 84] => Diffusible Wuschel Inhibitor in Cell 102 [Cell 102]
   rate = Dy * (Y_84 + (-1) * Y_102)
2278. Diffusion of Y from Cell 84 to Cell 109: Diffusible Wuschel Inhibitor in Cell 84 [Cell 84] => Diffusible Wuschel Inhibitor in Cell 109 [Cell 109]
   rate = Dy * (Y_84 + (-1) * Y_109)
2279. Diffusion of Y from Cell 85 to Cell 88: Diffusible Wuschel Inhibitor in Cell 85 [Cell 85] => Diffusible Wuschel Inhibitor in Cell 88 [Cell 88]
   rate = Dy * (Y_85 + (-1) * Y_88)
2280. Diffusion of Y from Cell 85 to Cell 95: Diffusible Wuschel Inhibitor in Cell 85 [Cell 85] => Diffusible Wuschel Inhibitor in Cell 95 [Cell 95]
   rate = Dy * (Y_85 + (-1) * Y_95)
2281. Diffusion of Y from Cell 86 to Cell 91: Diffusible Wuschel Inhibitor in Cell 86 [Cell 86] => Diffusible Wuschel Inhibitor in Cell 91 [Cell 91]
   rate = Dy * (Y_86 + (-1) * Y_91)
2282. Diffusion of Y from Cell 86 to Cell 98: Diffusible Wuschel Inhibitor in Cell 86 [Cell 86] => Diffusible Wuschel Inhibitor in Cell 98 [Cell 98]
   rate = Dy * (Y_86 + (-1) * Y_98)
2283. Diffusion of Y from Cell 86 to Cell 106: Diffusible Wuschel Inhibitor in Cell 86 [Cell 86] => Diffusible Wuschel Inhibitor in Cell 106 [Cell 106]
   rate = Dy * (Y_86 + (-1) * Y_106)
2284. Diffusion of Y from Cell 87 to Cell 100: Diffusible Wuschel Inhibitor in Cell 87 [Cell 87] => Diffusible Wuschel Inhibitor in Cell 100 [Cell 100]
   rate = Dy * (Y_87 + (-1) * Y_100)
2285. Diffusion of Y from Cell 88 to Cell 95: Diffusible Wuschel Inhibitor in Cell 88 [Cell 88] => Diffusible Wuschel Inhibitor in Cell 95 [Cell 95]
   rate = Dy * (Y_88 + (-1) * Y_95)
2286. Diffusion of Y from Cell 88 to Cell 110: Diffusible Wuschel Inhibitor in Cell 88 [Cell 88] => Diffusible Wuschel Inhibitor in Cell 110 [Cell 110]
   rate = Dy * (Y_88 + (-1) * Y_110)
2287. Diffusion of Y from Cell 88 to Cell 112: Diffusible Wuschel Inhibitor in Cell 88 [Cell 88] => Diffusible Wuschel Inhibitor in Cell 112 [Cell 112]
   rate = Dy * (Y_88 + (-1) * Y_112)
2288. Diffusion of Y from Cell 88 to Cell 120: Diffusible Wuschel Inhibitor in Cell 88 [Cell 88] => Diffusible Wuschel Inhibitor in Cell 120 [Cell 120]
   rate = Dy * (Y_88 + (-1) * Y_120)
2289. Diffusion of Y from Cell 89 to Cell 96: Diffusible Wuschel Inhibitor in Cell 89 [Cell 89] => Diffusible Wuschel Inhibitor in Cell 96 [Cell 96]
   rate = Dy * (Y_89 + (-1) * Y_96)
2290. Diffusion of Y from Cell 89 to Cell 113: Diffusible Wuschel Inhibitor in Cell 89 [Cell 89] => Diffusible Wuschel Inhibitor in Cell 113 [Cell 113]
   rate = Dy * (Y_89 + (-1) * Y_113)
2291. Diffusion of Y from Cell 90 to Cell 93: Diffusible Wuschel Inhibitor in Cell 90 [Cell 90] => Diffusible Wuschel Inhibitor in Cell 93 [Cell 93]
   rate = Dy * (Y_90 + (-1) * Y_93)
2292. Diffusion of Y from Cell 90 to Cell 105: Diffusible Wuschel Inhibitor in Cell 90 [Cell 90] => Diffusible Wuschel Inhibitor in Cell 105 [Cell 105]
   rate = Dy * (Y_90 + (-1) * Y_105)
2293. Diffusion of Y from Cell 90 to Cell 108: Diffusible Wuschel Inhibitor in Cell 90 [Cell 90] => Diffusible Wuschel Inhibitor in Cell 108 [Cell 108]
   rate = Dy * (Y_90 + (-1) * Y_108)
2294. Diffusion of Y from Cell 90 to Cell 116: Diffusible Wuschel Inhibitor in Cell 90 [Cell 90] => Diffusible Wuschel Inhibitor in Cell 116 [Cell 116]
   rate = Dy * (Y_90 + (-1) * Y_116)
2295. Diffusion of Y from Cell 91 to Cell 99: Diffusible Wuschel Inhibitor in Cell 91 [Cell 91] => Diffusible Wuschel Inhibitor in Cell 99 [Cell 99]
   rate = Dy * (Y_91 + (-1) * Y_99)
2296. Diffusion of Y from Cell 91 to Cell 106: Diffusible Wuschel Inhibitor in Cell 91 [Cell 91] => Diffusible Wuschel Inhibitor in Cell 106 [Cell 106]
   rate = Dy * (Y_91 + (-1) * Y_106)
2297. Diffusion of Y from Cell 91 to Cell 118: Diffusible Wuschel Inhibitor in Cell 91 [Cell 91] => Diffusible Wuschel Inhibitor in Cell 118 [Cell 118]
   rate = Dy * (Y_91 + (-1) * Y_118)
2298. Diffusion of Y from Cell 92 to Cell 95: Diffusible Wuschel Inhibitor in Cell 92 [Cell 92] => Diffusible Wuschel Inhibitor in Cell 95 [Cell 95]
   rate = Dy * (Y_92 + (-1) * Y_95)
2299. Diffusion of Y from Cell 92 to Cell 103: Diffusible Wuschel Inhibitor in Cell 92 [Cell 92] => Diffusible Wuschel Inhibitor in Cell 103 [Cell 103]
   rate = Dy * (Y_92 + (-1) * Y_103)
2300. Diffusion of Y from Cell 92 to Cell 111: Diffusible Wuschel Inhibitor in Cell 92 [Cell 92] => Diffusible Wuschel Inhibitor in Cell 111 [Cell 111]
   rate = Dy * (Y_92 + (-1) * Y_111)
2301. Diffusion of Y from Cell 93 to Cell 97: Diffusible Wuschel Inhibitor in Cell 93 [Cell 93] => Diffusible Wuschel Inhibitor in Cell 97 [Cell 97]
   rate = Dy * (Y_93 + (-1) * Y_97)
2302. Diffusion of Y from Cell 93 to Cell 104: Diffusible Wuschel Inhibitor in Cell 93 [Cell 93] => Diffusible Wuschel Inhibitor in Cell 104 [Cell 104]
   rate = Dy * (Y_93 + (-1) * Y_104)
2303. Diffusion of Y from Cell 93 to Cell 105: Diffusible Wuschel Inhibitor in Cell 93 [Cell 93] => Diffusible Wuschel Inhibitor in Cell 105 [Cell 105]
   rate = Dy * (Y_93 + (-1) * Y_105)
2304. Diffusion of Y from Cell 93 to Cell 115: Diffusible Wuschel Inhibitor in Cell 93 [Cell 93] => Diffusible Wuschel Inhibitor in Cell 115 [Cell 115]
   rate = Dy * (Y_93 + (-1) * Y_115)
2305. Diffusion of Y from Cell 94 to Cell 98: Diffusible Wuschel Inhibitor in Cell 94 [Cell 94] => Diffusible Wuschel Inhibitor in Cell 98 [Cell 98]
   rate = Dy * (Y_94 + (-1) * Y_98)
2306. Diffusion of Y from Cell 94 to Cell 108: Diffusible Wuschel Inhibitor in Cell 94 [Cell 94] => Diffusible Wuschel Inhibitor in Cell 108 [Cell 108]
   rate = Dy * (Y_94 + (-1) * Y_108)
2307. Diffusion of Y from Cell 94 to Cell 117: Diffusible Wuschel Inhibitor in Cell 94 [Cell 94] => Diffusible Wuschel Inhibitor in Cell 117 [Cell 117]
   rate = Dy * (Y_94 + (-1) * Y_117)
2308. Diffusion of Y from Cell 95 to Cell 111: Diffusible Wuschel Inhibitor in Cell 95 [Cell 95] => Diffusible Wuschel Inhibitor in Cell 111 [Cell 111]
   rate = Dy * (Y_95 + (-1) * Y_111)
2309. Diffusion of Y from Cell 95 to Cell 120: Diffusible Wuschel Inhibitor in Cell 95 [Cell 95] => Diffusible Wuschel Inhibitor in Cell 120 [Cell 120]
   rate = Dy * (Y_95 + (-1) * Y_120)
2310. Diffusion of Y from Cell 95 to Cell 121: Diffusible Wuschel Inhibitor in Cell 95 [Cell 95] => Diffusible Wuschel Inhibitor in Cell 121 [Cell 121]
   rate = Dy * (Y_95 + (-1) * Y_121)
2311. Diffusion of Y from Cell 96 to Cell 113: Diffusible Wuschel Inhibitor in Cell 96 [Cell 96] => Diffusible Wuschel Inhibitor in Cell 113 [Cell 113]
   rate = Dy * (Y_96 + (-1) * Y_113)
2312. Diffusion of Y from Cell 96 to Cell 123: Diffusible Wuschel Inhibitor in Cell 96 [Cell 96] => Diffusible Wuschel Inhibitor in Cell 123 [Cell 123]
   rate = Dy * (Y_96 + (-1) * Y_123)
2313. Diffusion of Y from Cell 96 to Cell 127: Diffusible Wuschel Inhibitor in Cell 96 [Cell 96] => Diffusible Wuschel Inhibitor in Cell 127 [Cell 127]
   rate = Dy * (Y_96 + (-1) * Y_127)
2314. Diffusion of Y from Cell 97 to Cell 100: Diffusible Wuschel Inhibitor in Cell 97 [Cell 97] => Diffusible Wuschel Inhibitor in Cell 100 [Cell 100]
   rate = Dy * (Y_97 + (-1) * Y_100)
2315. Diffusion of Y from Cell 97 to Cell 104: Diffusible Wuschel Inhibitor in Cell 97 [Cell 97] => Diffusible Wuschel Inhibitor in Cell 104 [Cell 104]
   rate = Dy * (Y_97 + (-1) * Y_104)
2316. Diffusion of Y from Cell 97 to Cell 124: Diffusible Wuschel Inhibitor in Cell 97 [Cell 97] => Diffusible Wuschel Inhibitor in Cell 124 [Cell 124]
   rate = Dy * (Y_97 + (-1) * Y_124)
2317. Diffusion of Y from Cell 98 to Cell 106: Diffusible Wuschel Inhibitor in Cell 98 [Cell 98] => Diffusible Wuschel Inhibitor in Cell 106 [Cell 106]
   rate = Dy * (Y_98 + (-1) * Y_106)
2318. Diffusion of Y from Cell 98 to Cell 117: Diffusible Wuschel Inhibitor in Cell 98 [Cell 98] => Diffusible Wuschel Inhibitor in Cell 117 [Cell 117]
   rate = Dy * (Y_98 + (-1) * Y_117)
2319. Diffusion of Y from Cell 98 to Cell 125: Diffusible Wuschel Inhibitor in Cell 98 [Cell 98] => Diffusible Wuschel Inhibitor in Cell 125 [Cell 125]
   rate = Dy * (Y_98 + (-1) * Y_125)
2320. Diffusion of Y from Cell 99 to Cell 101: Diffusible Wuschel Inhibitor in Cell 99 [Cell 99] => Diffusible Wuschel Inhibitor in Cell 101 [Cell 101]
   rate = Dy * (Y_99 + (-1) * Y_101)
2321. Diffusion of Y from Cell 99 to Cell 118: Diffusible Wuschel Inhibitor in Cell 99 [Cell 99] => Diffusible Wuschel Inhibitor in Cell 118 [Cell 118]
   rate = Dy * (Y_99 + (-1) * Y_118)
2322. Diffusion of Y from Cell 99 to Cell 119: Diffusible Wuschel Inhibitor in Cell 99 [Cell 99] => Diffusible Wuschel Inhibitor in Cell 119 [Cell 119]
   rate = Dy * (Y_99 + (-1) * Y_119)
2323. Diffusion of Y from Cell 100 to Cell 114: Diffusible Wuschel Inhibitor in Cell 100 [Cell 100] => Diffusible Wuschel Inhibitor in Cell 114 [Cell 114]
   rate = Dy * (Y_100 + (-1) * Y_114)
2324. Diffusion of Y from Cell 100 to Cell 123: Diffusible Wuschel Inhibitor in Cell 100 [Cell 100] => Diffusible Wuschel Inhibitor in Cell 123 [Cell 123]
   rate = Dy * (Y_100 + (-1) * Y_123)
2325. Diffusion of Y from Cell 100 to Cell 124: Diffusible Wuschel Inhibitor in Cell 100 [Cell 100] => Diffusible Wuschel Inhibitor in Cell 124 [Cell 124]
   rate = Dy * (Y_100 + (-1) * Y_124)
2326. Diffusion of Y from Cell 100 to Cell 132: Diffusible Wuschel Inhibitor in Cell 100 [Cell 100] => Diffusible Wuschel Inhibitor in Cell 132 [Cell 132]
   rate = Dy * (Y_100 + (-1) * Y_132)
2327. Diffusion of Y from Cell 101 to Cell 109: Diffusible Wuschel Inhibitor in Cell 101 [Cell 101] => Diffusible Wuschel Inhibitor in Cell 109 [Cell 109]
   rate = Dy * (Y_101 + (-1) * Y_109)
2328. Diffusion of Y from Cell 101 to Cell 119: Diffusible Wuschel Inhibitor in Cell 101 [Cell 101] => Diffusible Wuschel Inhibitor in Cell 119 [Cell 119]
   rate = Dy * (Y_101 + (-1) * Y_119)
2329. Diffusion of Y from Cell 101 to Cell 131: Diffusible Wuschel Inhibitor in Cell 101 [Cell 101] => Diffusible Wuschel Inhibitor in Cell 131 [Cell 131]
   rate = Dy * (Y_101 + (-1) * Y_131)